PI3′K signaling modules in mammals and nematodes have implications for cancer
Regulation of the insulin-like developmental pathway of Caenorhabditis elegans by a homolog of the PTEN tumor suppressor gene. Elad B. Gil, et al. Proc Natl Acad Sci U S A. 1999 Mar 16;96(6):2925-2930. PMC15871, Figure 3

PI3′K signaling modules in mammals and nematodes have implications for cancer. (a) The C. elegans AGE-1 PI3′K homolog is recruited by the DAF-2 IRL protein. PI3′K generates PtdIns-3,4,5-P3, whereas the DAF-18 PTEN homolog degrades this second messenger. PtdIns-3,4,5-P3 and its derivative PtdIns-3,4-P2 lead to the activation of Akt-family kinases. AKT-1 and AKT-2 may directly phosphorylate the DAF-16 forkhead transcription factor, thereby antagonizing its function (). DAF-16 forkhead activity leads to induction of the dauer state (, ). Loss of DAF-16 activity prevents dauer formation. (b) In mammals, PTEN and PI3′K similarly antagonize one another to regulate local PtdIns-3,4,5-P3 levels and thus Akt activation. Although C. elegans Akt homologs have not been shown to play a role in nematode programmed cell death, mammalian Akt can potently protect cells against apoptosis. DAF-16 homologs () of the FKHR family () may play a role in the regulation of apoptosis by Akt. (c) PTEN and PI3′K regulate the integration of extracellular survival signals into the normal cell division cycle. Loss of PTEN results in increased Akt activity and increased cell survival even in the presence of the proapoptotic cues induced by aberrant cell division.

Automatic matches of the figure's words to Homo sapiens gene names (unchecked): PTEN, AKT1, AKT2
